EC 2.4.1.207: xyloglucan:xyloglucosyl transferase (BRENDA) (part 8 of 15)
Reaction: breaks a beta-(1->4) bond in the backbone of a xyloglucan and transfers the xyloglucanyl segment on to O-4 of the non-reducing terminal glucose residue of an acceptor, which can be a xyloglucan or an oligosaccharide of xyloglucan

Function (continued):
- physiological function (a role for enzyme XTH31 in acid growth. Isozymes XTH15 and XTH31 are both strongly expressed in young, rapidly growing organs, suggesting that they play roles in cell expansion. In vitro, XTH15 has very high transglucanase (endotransglucosylase, XET) but undetectable hydrolytic activity (glucanase, XEH). In contrast, XTH31 has very high XEH activity and only slight XET activity); Arabidopsis thaliana [Shi 2015b]
- physiological function (enzyme FcXTH2 protein displays mainly xyloglucan hydrolase (XEH) activity and basal xyloglucan endotransglycosylase (XET) activity, and FcXTH2 is primarily a XEH. The enzyme is involved in the modification of the xyloglucans, a type of hemicellulose present in the cell wall. Possible role in strawberry development for enzyme FcXTH2); Fragaria chiloensis [Morales-Quintana 2020]
- physiological function (fruit softening is mainly associated with cell wall structural modifications, and members of the xyloglucan endotransglucosylase/hydrolase (XTH) family are key enzymes involved in cleaving and rejoining xyloglucan in the cell wall. Isozyme DkXTH8, a xyloglucan endotransglucosylase/hydrolase in persimmon, alters cell wall structure and promotes leaf senescence and fruit postharvest softening); Diospyros kaki [Han 2016b]
- physiological function (fruit undergoes extensive cell wall disassembly playing a major role in ripening-associated fruit softening. The changes in hemicellulosic polysaccharides are an important feature in the whole softening process. Xyloglucan endotransglycosylase/hydrolase enzymes play a key role in fruit ripening by loosening the cell wall through disassembly of xyloglucan. The ripening of climacteric fruits, such as tomato and apple, is controlled by endogenous ethylene biosynthesis. Ethylene causes a significant increase in activity in the ethylene treated fruits compared with the control fruits, in both tomato and apple fruits, suggesting an increase in the XTH gene expression induced by ethylene); Solanum lycopersicum, Malus domestica [Munoz-Bertomeu 2013]
- physiological function (fruit undergoes extensive cell wall disassembly playing a major role in ripening-associated fruit softening. The changes in hemicellulosic polysaccharides are an important feature in the whole softening process. Xyloglucan endotransglycosylase/hydrolase enzymes play a key role in fruit ripening by loosening the cell wall through disassembly of xyloglucan. t´The ripening of climacteric fruits, such as tomato and apple, is controlled by endogenous ethylene biosynthesis. Ethylene causes a significant increase in activity in the ethylene treated fruits compared with the control fruits, in both tomato and apple fruits, suggesting an increase in the XTH gene expression induced by ethylene); Solanum lycopersicum [Munoz-Bertomeu 2013]
- physiological function (isozyme XTH15 is predominantly expressed in early-stage organs, and thus seem likely to participate in cell expansion); Arabidopsis thaliana [Shi 2015a]
- physiological function (isozyme XTH31 is predominantly expressed in early-stage organs, and thus seem likely to participate in cell expansion. XTH31 is responsible for a specific mode of cell elongation that is particularly Al3+-sensitive. In the wild-type, a second mode of cell expansion that is more Al3+-resistant must be occurring simultaneously); Arabidopsis thaliana [Shi 2015a]
- physiological function (isozymes XTH15 and XTH31 are both strongly expressed in young, rapidly growing organs, suggesting that they play roles in cell expansion. In vitro, XTH15 has very high transglucanase (endotransglucosylase, XET) but undetectable hydrolytic activity (glucanase, XEH). In contrast, XTH31 has very high XEH activity and only slight XET activity); Arabidopsis thaliana [Shi 2015b]
- physiological function (plant cell wall extensibility is mediated, in part, by xyloglucan endotransglycosylases/hydrolases, XTH, that are able to cleave and reattach xyloglucan polymers that make up the hemicelluloses matrix of type I cell walls. The three GhXTH genes are expressed differently with GhXTH1 predominantly expressed in elongating cotton fibers, function of GhXTH1 in mediating cotton fiber elongation, the 35S::GhXTH1 transgene acts as a dominant fiber length allele in transgenic cotton, overview); Gossypium hirsutum [Lee 2010]
- physiological function (roles of HvXTH genes in the growth and development of barley, overview); Hordeum vulgare [Fu 2019]
- physiological function (several XTH isozymes function in persimmon (Diospyros kaki) fruit development and postharvest softening. Isozymes DkXTH1, DkXTH4, and DkXTH5 expressions peak in immature expanding fruit, and their higher expression is observed along with higher fruit firmness in cold-treated fruit or firmer cultivar fruit during storage. The opposite gene expression patterns are observed in DkXTH2 and DkXTH3, which reach maxima concomitance with pronounced fruit softening. Meanwhile, the xyloglucan endotransglycosylase (XET, EC 2.4.1.207) enzymes play important roles in both the rapid growth and ripening of persimmon fruit. Furthermore, the recombined DkXTH1 and DkXTH2 proteins show significant XET activity without any detected XEH (EC 3.2.1.151) activity); Diospyros kaki [Han 2015b]
- physiological function (the enzyme is involved in regulation of plant growth and stress resistance); Populus tremula [Kuluev 2018]
- physiological function (the enzyme regulates seed germination in Podophyllum by supplementing its activity along with other endosperm weakening and embryo expansion genes. Increased expression of PhXET influences seed germination in Podophyllum); Sinopodophyllum hexandrum [Dogra 2016]
- physiological function (the holoparasitic angiosperm Cuscuta develops haustoria that enable it to feed on other plants, e.g. tomato plants. Cell wall modifications seem to be required in order for the parasite to successfully infect a host, changes to xyloglucan through the activity of xyloglucan endotransglucosylases/hydrolases (XTHs) are essential. On the other hand, XTH expression is also detected in resistant tomato upon an attack by Cuscuta, which suggests that both host and parasite use these enzymes in their arms race. Cell wall-modifying activities of XTHs during parasitization , overview. XTHs might function to make the host's resources accessible to Cuscuta. One of the defense responses of Solanum lycopersicum is the increased expression of LeXTH1, a gene encoding an XTH. The function of LeXTH1 might be to promote the elongation of tomato epidermal cells that takes place at the site of contact with the parasite. Another possibility is that LeXTH1 is deployed to reinforce the tomato cell walls, presumably as a remedy against the cell wall loosening activity of Cuscuta XTHs at the interface. Increased levels of xyloglucan degradation occur in the haustorium of Cuscuta reflexa and in the infected Solanum lycopersicum host plant); Solanum lycopersicum [Olsen 2016]
- physiological function (the holoparasitic angiosperm Cuscuta develops haustoria that enable it to feed on other plants, e.g. tomato plants. Cell wall modifications seem to be required in order for the parasite to successfully infect a host, changes to xyloglucan through the activity of xyloglucan endotransglucosylases/hydrolases (XTHs) are essential. On the other hand, XTH expression is also detected in resistant tomato upon an attack by Cuscuta, which suggests that both host and parasite use these enzymes in their arms race. Cell wall-modifying activities of XTHs during parasitization, overview. XTHs might function to make the host's resources accessible to Cuscuta. At the onset of haustorium development, the swelling of the parasite stem facing the host plant is facilitated by Cuscuta XTHs that promote expansive cell growth through wall loosening. As the haustorium begins its host-invasive growth, XTHs secreted from the infection organ aid tissue penetration by loosening host cell walls. Upon reaching the vascular bundles of its host, the cell wall loosening activity of Cuscuta XTHs at the host-parasite interface enables parasite feeding through apoplastic sugar transfer and/or by promoting vascular tissue differentiation. To prevent exaggerated cell wall loosening under low turgor pressure, Cuscuta XTHs must also strengthen its own walls. When Cuscuta attempts to invade cultivated tomato by deploying wall loosening XTHs at the interface, the counteractive wall strengthening activity of host-encoded XTHs prevents the haustorium from entering the host plant. Model of the putative function of XTHs in the parasitization strategy of Cuscuta, increased levels of xyloglucan degradation occur in the haustorium of Cuscuta reflexa and in the infected Solanum lycopersicum host plant); Cuscuta reflexa [Olsen 2016]
- physiological function (the holoparasitic angiosperm Cuscuta develops haustoria that enable it to feed on other plants. Cell wall modifications seem to be required in order for the parasite to successfully infect a host, e.g. Pelargonium zonale, changes to xyloglucan through the activity of xyloglucan endotransglucosylases/hydrolases (XTHs) are essential. In vivo colocalization of XET activity and donor substrate demonstrate XET activity at the border between host (petioles) and parasite, endotransglucosylation of xyloglucan at the host-parasite interface); Cuscuta reflexa [Olsen 2017]
- physiological function (the plant cell wall is a cellular exoskeleton consisting predominantly of a complex polysaccharide network that defines the shape of cells. During growth, this network can be loosened through the action of xyloglucan endotransglycosylases (XETs), glycoside hydrolases that cut and paste xyloglucan polysaccharides through a transglycosylation process); Arabidopsis thaliana, Pisum sativum [Ruprecht 2018]
- physiological function (the primary cell wall of flowering plants consists of cellulose fibrils tethered by hemicelluloses (principally xyloglucans) and embedded in an amorphous matrix of pectins and glycoproteins. Plant cell expansion is mainly regulated by cell wall extensibility and results from selective loosening and rearrangement of the load-bearing cellulose/xyloglucan network, at least in flowering plants with type I cell walls where xyloglucan is a predominant hemicellulose. Xyloglucan endotransglucosylase/hydrolases (XTHs), a class of cell wall-modifying proteins, also have the capacity to loosen cell walls. Most XTHs cut and rejoin xyloglucan by xyloglucan endotransglucosylase, EC 2.4.1.207, action, whereas some XTHs hydrolyse xyloglucan by xyloglucan hydrolase, XEH EC 3.2.1.151, action); Populus tremula x Populus tremuloides, Arabidopsis thaliana [Miedes 2013]
- physiological function (the primary cell wall of flowering plants consists of cellulose fibrils tethered by hemicelluloses (principally xyloglucans) and embedded in an amorphous matrix of pectins and glycoproteins. Plant cell expansion is mainly regulated by cell wall extensibility and results from selective loosening and rearrangement of the load-bearing cellulose/xyloglucan network, at least in flowering plants with type I cell walls where xyloglucan is a predominantchemicellulose. Xyloglucan endotransglucosylase/hydrolases (XTHs), a class of cell wall-modifying proteins, also have the capacity to loosen cell walls. Most XTHs cut and rejoin xyloglucan by xyloglucan endotransglucosylase, EC 2.4.1.207, action, whereas some XTHs hydrolyse xyloglucan by xyloglucan hydrolase, XEH EC 3.2.1.151, action); Arabidopsis thaliana [Miedes 2013]
- physiological function (transcriptomic analysis indicates that XTHs are involved in the regulation of fruit ripening and crassulacean acid metabolism with tissue specificity, and quantitative real-time PCR expression analysis suggests that Ac(MD2)XTH18 is involved in root growth. XTH proteins perform two diverse catalytic activities: xyloglucan endohydrolase (XEH) and xyloglucan endotransglycosylase (XET)); Ananas comosus [Li 2019]
- physiological function (transcriptomic analysis indicates that XTHs are involved in the regulation of fruit ripening and crassulacean acid metabolism with tissue specificity. XTH proteins perform two diverse catalytic activities: xyloglucan endohydrolase (XEH) and xyloglucan endotransglycosylase (XET)); Ananas comosus [Li 2019]
- physiological function (xyloglucan (XyG) is an important hemicellulose polymer of the primary cell wall in dicotyledons and non-commelinid monocotyledons. XyG plays a vital role in loosening or stiffening the cell wall by binding to cellulose microfibrils with hydrogen bonds during cell elongation. XyG chains can be cleaved or rejoined by xyloglucan endotransglucosylase-hydrolase (XTH). Alteration to the cell wall is one strategy that helps plants adapt to salt stress. Isozyme xyloglucan endotransglucosylase-hydrolase 30 (XTH30) negatively affects salt tolerance in Arabidopsis thaliana. XTH30 modulates XyG side chains, alters abundance of XLFG, cellulose synthesis, and cortical microtubule stability, and negatively affects salt tolerance. And XTH30 aggravates depolymerization of cortical microtubules under salt stress); Arabidopsis thaliana [Yan 2019]
- physiological function (xyloglucan endo-transglucosylase can link different polysaccharides in vivo and hence influence cell wall strength, flexibility, and porosity); Hordeum vulgare [Hrmova 2007]
- physiological function (xyloglucan endo-transglycosylases, XETs, encoded by xyloglucan endo-transglycosylases/hydrolase, XTH, genes modify the xyloglucan-cellulose framework of plant cell walls, thereby regulating their expansion and strength. Importance of XET in wood development, xyloglucan dynamics and XTH gene expression in developing wood, overview. Several XTH genes are involved in the development of secondary vascular tissues, XET activity stimulates cell expansion in vessel elements but not in fibers. In young xylem cells, XET activity limits xyloglucan incorporation into the tightly bound wall network but removes it from cell walls in older cells. Importance of XET activity for vascular tissue differentiation and/or function. Increased XET activity has differing effects on the xyloglucan content of expanding and maturing wood cells); Populus tremula x Populus tremuloides [Nishikubo 2011]
- physiological function (xyloglucan endotransglucosylase (XET) activity, which cuts and re-joins hemicellulose chains in the plant cell wall, contributing to wall assembly and growth regulation, is the major activity of XTH proteins. During purification, XTHs often lose XET activity which, however, is restored by treatment with certain cold-water-extractable, heat-stable polymers (CHPs), e.g. from cauliflower florets); Vigna radiata, Arabidopsis thaliana [Sharples 2017]
- physiological function (xyloglucan endotransglucosylase (XET) activity, which cuts and re-joins hemicellulose chains in the plant cell wall, contributing to wall assembly and growth regulation, is the major activity of XTH proteins. During purification, XTHs often lose XET activity which, however, is restored by treatment with certain cold-water-extractable, heat-stable polymers (CHPs), e.g. from cauliflower florets, mung bean shoots, and Arabidopsis cell-suspension cultures); Brassica oleracea var. botrytis [Sharples 2017]
- physiological function (xyloglucan endotransglucosylase/hydrolases are cell wall enzymes that are able to graft xyloglucan chains to oligosaccharides or to other available xyloglucan chains and/or to hydrolyse xyloglucan chains. As they are involved in the modification of the load-bearing cell-wall components, they are believed to be very important in the regulation of growth and development); Arabidopsis thaliana [Maris 2011]
- physiological function (xyloglucan endotransglucosylase/hydrolases are cell wall enzymes that are able to graft xyloglucan chains to oligosaccharides or to other available xyloglucan chains and/or to hydrolyse xyloglucan chains. As they are involved in the modification of the load-bearing cell-wall components, they are believed to be very important in the regulation of growth and development. AtXTH13 might play a role later in root hair development); Arabidopsis thaliana [Maris 2011]
- physiological function (xyloglucan endotransglucosylase/hydrolases are cell wall enzymes that are able to graft xyloglucan chains to oligosaccharides or to other available xyloglucan chains and/or to hydrolyse xyloglucan chains. As they are involved in the modification of the load-bearing cell-wall components, they are believed to be very important in the regulation of growth and development. Role for AtXTH12 in root hair initiation. AtXTH13 might play a role later in root hair development); Arabidopsis thaliana [Maris 2011]
- physiological function (xyloglucan endotransglycosylase/hydrolase enzymes plays a role in the remodeling of cell wall hemicelluloses. Function of isozymes in persimmon fruit development and postharvest softening. DkXTH isozymes function by targeting to the cell wall under regulation of a signal peptide); Diospyros kaki [Han 2015a]
- physiological function (xyloglucan endotransglycosylase/hydrolases, XTH, are believed to play an important role in modifying the cell wall structure through two different, but related actions: the cleavage of a cross-linking xyloglucan polymer, xyloglucan endohydrolase or XEH activity, and transfer of a newly generated end to another sugar polymer, xyloglucan endotransglycosylase, XET, activity); Populus trichocarpa [Xu 2010]
- physiological function (xyloglucan xyloglucosyl transferases modulate molecular masses of xyloglucans, size modulations and transfer reactions occur with polymeric acceptor substrates); Hordeum vulgare [Vaaje-Kolstad 2010b]
- physiological function gene PrXTH1 shows regulation by ethylene, indicating that it might be a target in the hormonal cascade during the inclination response; Pinus radiata [Valenzuela 2014]
- PrXTH1 homology structure modeling using crystal structure of poplar xyloglucan endotransglycosylase Ptt-XET16A, PDB ID 1UMZ; Pinus radiata [Valenzuela 2014]

Expression:
- no growth phenotype difference is observed between xth30 mutants and wild-type under heavy metal stresses (CdCl2 and ZnSO4) or the plant hormone abscisic acid (ABA) treatment; Arabidopsis thaliana [Yan 2019]
- down-regulated (expression of DkXTH8 is suppressed by gibberellic acid and 1-methylcyclopropene during storage at room temperature); Diospyros kaki [Han 2016b]
- down-regulated (reduction of fruit firmness and ethylene production in cv. Taishanzaoxia apple treated with 1-methylcyclopropene (1-MCP), comparison to effects on expression of other XET isozymes in apple, overview. Fruit softening is delayed in fruits treated with 1-MCP and XTH2, XTH7, XTH10, and XTH11 expression levels are suppressed 0-2 days after harvest (DAH), but are upregulated 2-5 DAH accompanied by the accumulation of ethylene); Malus domestica [Zhang 2017]
- down-regulated (reduction of fruit firmness and ethylene production in cv. Taishanzaoxia apple treated with 1-methylcyclopropene, comparison to effects on expression of other XET isozymes in apple, overview. Fruit softening is delayed in fruits treated with 1-MCP and XTH2, XTH7, XTH10, and XTH11 expression levels are suppressed 0-2 days after harvest (DAH), but are upregulated 2-5 DAH accompanied by the accumulation of ethylene); Malus domestica [Zhang 2017]
- down-regulated (the isozyme is repressed by aluminium, Al3+); Arabidopsis thaliana [Shi 2015a]
- gene PrXTH1 upregulation by ethylene (up-regulated); Pinus radiata [Valenzuela 2014]
- up-regulated (XTH expression responds to phytohormone treatments, treatments with brassinoids, gibberellic acid, and, naphthalene acetic acid all increase the expression of GhXTH1 transcripts in 15 DPA fibers, overview); Gossypium hirsutum [Lee 2010]
- up-regulated (XTH1 is expressed at the red ripe stage); Solanum lycopersicum [Miedes 2009]
- up-regulated (XTH12 is expressed at the red ripe stage); Solanum lycopersicum [Miedes 2009]
- up-regulated (XTH2 is expressed at the red ripe stage); Solanum lycopersicum [Miedes 2009]
- up-regulated (XTH3 is expressed at the red ripe stage); Solanum lycopersicum [Miedes 2009]
- up-regulated (XTH4 is expressed at the red ripe stage); Solanum lycopersicum [Miedes 2009]
- up-regulated (XTH6 is expressed at the red ripe stage); Solanum lycopersicum [Miedes 2009]
- up-regulated (XTH9 is expressed at the red ripe stage); Solanum lycopersicum [Miedes 2009]
- up-regulated (ethylene transiently increases the isozyme expression in fruits, overview); Solanum lycopersicum, Malus domestica [Munoz-Bertomeu 2013]
- up-regulated (expression of DkXTH8 is stimulated by propylene and abscisic acid during storage at room temperature); Diospyros kaki [Han 2016b]
- up-regulated (expression of XTH30, encoding xyloglucan endotransglucosylase-hydrolase 30, is strongly upregulated in response to salt stress in Arabidopsis thaliana. Salt stress decreases the relative level of XXFG and XXFG+Ac, but increases the level of XXXG, XLFG, and XLFG+Ac in the wild-type. More importantly, the increase of XLFG caused by salt stress in the wild-type is partly blocked in xth30 mutants. XTH30 accumulates at high levels in root, stem, and flower but at low levels in rosette leaves and cauline leaves); Arabidopsis thaliana [Yan 2019]
- up-regulated (in young aspen leaves, the expression of PtrXTH1 is induced by cytokinins, auxins, and brassinosteroids. The content of PtrXTH1 transcripts increases under the constitutive expression of the PnARGOS-LIKE (UniProt ID I6SWL6) gene. Participation of the PnARGOS-LIKE gene in the regulation of PtrXTH1 gene expression); Populus tremula [Kuluev 2018]
- up-regulated (induced by propylene and abscisic acid); Diospyros kaki [Han 2016a]
- up-regulated (isozyme XTH7 is expressed at the red ripe stage); Solanum lycopersicum [Miedes 2009]
- up-regulated (the expression levels of isozyme DkXTH1 in Fuping Jianshi persimmon fruit is markedly induced by cold treatment, and it is also higher in the firmer persimmon cultivar Ganmaokui compared with those in the softer cultivar (Fuping Jianshi) during storage at 25°C); Diospyros kaki [Han 2015a]
- up-regulated (the expression of isozyme XTH5 is clearly associated with fruit ripening); Solanum lycopersicum [Miedes 2009]
- up-regulated (the expression of isozyme XTH8 is clearly associated with fruit ripening); Solanum lycopersicum [Miedes 2009]

Localisation:
- during interphase EXGT is extensively secreted into the apoplast via the endoplasmic reticulum-Golgi apparatus network, during cytokinesis it is exclusively located in the phragmoblast and eventually transported to the cell plate; Nicotiana tabacum [Yokoyama 2001]
- expression profiles of members of the XTH gene family, each XTH gene is likely to have a unique fingerprint of expression and regulation; Arabidopsis thaliana [Rose 2002]
- not ionically bound to the cell wall, little XET activity is covalently bound in the cell wall; Pisum sativum [Fry 1992]
- prediction of subcellular localization suggests a localization to the secretory pathway; Fragaria vesca [Witasari 2019]
- the enzyme contains a signal peptide; Diospyros kaki [Han 2016a, Han 2015b]
- the extensibility and xyloglucan endotransglucosylase activity in transgenic tomato plant hypocotyls is increased in the apical zone compared to the basal, overview; Nicotiana tabacum [Miedes 2011]
- the putative signal peptide is predicted to be 30 residues long with a cleavage site between Ala30 and Gly31; Tropaeolum majus [Stratilova 2019]
- apoplast; Vigna angularis, Equisetum fluviatile [Rose 2002, Mohler 2013]
- cell wall; Vigna angularis, Pisum sativum, Tropaeolum majus, Populus tremula x Populus tremuloides, Oryza sativa, Brassica oleracea, Arabidopsis thaliana, Nicotiana tabacum, Petroselinum sp., Diospyros kaki, Brassica oleracea var. botrytis, Vigna radiata, Cuscuta reflexa, Solanum lycopersicum, Populus tomentosa, Fragaria chiloensis [Nishitani 1992, Rose 2002, Johansson 2004, Kaku 2004, Yokoyama 2004, Takeda 2004, Maris 2011, Miedes 2011, Nishikubo 2011, Miedes 2013, Chormova 2015, Han 2015a, Han 2016a, Sharples 2017, Olsen 2016, Nguyen-Phan 2019, Ruprecht 2018, Jiang 2020, Morales-Quintana 2020, Stratilova 2019]
- cell wall (XTH1-24); Ananas comosus [Li 2019]
- cell wall (ZmXTH1 is weakly bound to the cell wall); Zea mays [Genovesi 2008]
- cell wall (bound to); Populus alba, Nicotiana tabacum [Takeda 1996, Rose 2002]
- cell wall (cell wall marker enzyme, XET is present in the cell walls in form of a competent glycosyl-enzyme complex); Pisum sativum, Tropaeolum majus [Sulova 2001]
- cell wall (localized exclusively in); Tropaeolum majus [de Silva 1993]
- cell wall (most of the XET activity is strongly associated with the cell wall); Actinidia deliciosa [Schröder 1998]
- cell wall (the coding protein of DkXTH1 is targeted to the cell wall by its N-terminal signal peptide); Diospyros kaki [Han 2015b]
- cell wall (the coding protein of DkXTH2 is targeted to the cell wall by its N-terminal signal peptide); Diospyros kaki [Han 2015b]
- cell wall (the same gene encodes a protein, that may be both soluble and bound to the cell wall); Nicotiana tabacum [Herbers 2001]
- cell wall (transient expression assays in onion epidermal cells indicate direct localization of DkXTH8 to the cell wall via its signal peptide); Diospyros kaki [Han 2016b]
- cytoplasm (XTH2, 3, 4, 5, 9, 10, and 13); Ananas comosus [Li 2019]
- cytoplasm (XTH2, 3, and 9-13); Ananas comosus [Li 2019]
- extracellular; Diospyros kaki [Han 2016a]

References:
[Fry 1992] Fry, S.C.; Smith, R.C.; Renwick, K.F.; Martin, D.J.; Hodge, S.K.; Matthews, K.J. Xyloglucan endotransglycosylase, a new wall-loosening enzyme activity from plants (1992), Biochem. J., 282, 821-828.
[Nishitani 1992] Nishitani, K.; Tominaga, R. Endo-xyloglucan transferase, a novel class of glycosyltransferase that catalyzes transfer of a segment of xyloglucan molecule to another xyloglucan molecule (1992), J. Biol. Chem., 267, 21058-21064.
[de Silva 1993] de Silva, J.; Jarman, C.D.; Arrowsmith, D.A.; Stronach, M.S.; Chengappa, S.; Sidebottom, C.; Reid, J.S.G. Molecular characterization of a xyloglucan-specific endo-(1-->4)-beta-D-glucanase (xyloglucan endo-transglycosylase) from nasturtium seeds (1993), Plant J., 3, 701-711.
[Schröder 1998] Schröder, R.; Atkinson, R.G.; Langenkämper, G.; Redgwell, R.J. Biochemical and molecular characterisation of xyloglucan endotransglycosylase from ripe kiwifruit (1998), Planta, 204, 242-251.
[Takeda 1996] Takeda, T.; Mitsuishi, Y.; Sakai, F.; Hayashi, T. Xyloglucan endotransglycosylation in suspension-cultured poplar cells (1996), Biosci. Biotechnol. Biochem., 60, 1950-1955.
[Yokoyama 2001] Yokoyama, R.; Nishitani, K. Endoxyloglucan transferase is localized both in the cell plate and in the secretory pathway destined for the apoplast in tobacco cells (2001), Plant Cell Physiol., 42, 292-300.
[Sulova 2001] Sulova, Z.; Baran, R.; Farkas, V. Release of complexed xyloglucan endotransglycosylase (XET) from plant cell walls by a transglycosylation reaction with xyloglucan-derived oligosaccharides (2001), Plant Physiol. Biochem., 39, 927-932.
[Herbers 2001] Herbers, K.; Lorences, E.P.; Barrachina, C.; Sonnewald, U. Functional characterisation of Nicotiana tabacum xyloglucan endotransglycosylase (NtXET-1): Generation of transgenic tobacco plants and changes in cell wall xyloglucan (2001), Planta, 212, 279-287.
[Rose 2002] Rose, J.K.C.; Braam, J.; Fry, S.C.; Nishitani, K. The XTH family of enzymes involved in xyloglucan endotransglucosylation and endohydrolysis: Current perspectives and a new unifying nomenclature (2002), Plant Cell Physiol., 43, 1421-1435.
[Johansson 2004] Johansson, P.; Brumer, H.3rd.; Baumann, M.J.; Kallas, A.M.; Henriksson, H.; Denman, S.E.; Teeri, T.T.; Jones, T.A. Crystal structures of a poplar xyloglucan endotransglycosylase reveal details of transglycosylation acceptor binding (2004), Plant Cell, 16, 874-886.
[Kaku 2004] Kaku, T.; Tabuchi, A.; Wakabayashi, K.; Hoson, T. Xyloglucan oligosaccharides cause cell wall loosening by enhancing xyloglucan endotransglucosylase/hydrolase activity in azuki bean epicotyls (2004), Plant Cell Physiol., 45, 77-82.
[Yokoyama 2004] Yokoyama, R.; Rose, J.K.; Nishitani, K. A surprising diversity and abundance of xyloglucan endotransglucosylase/hydrolases in rice. Classification and expression analysis (2004), Plant Physiol., 134, 1088-1099.
[Takeda 2004] Takeda, T.; Fry, S.C. Control of xyloglucan endotransglucosylase activity by salts and anionic polymers (2004), Planta, 219, 722-732.
[Hrmova 2007] Hrmova, M.; Farkas, V.; Lahnstein, J.; Fincher, G.B. A Barley xyloglucan xyloglucosyl transferase covalently links xyloglucan, cellulosic substrates, and (1,3;1,4)-beta-D-glucans (2007), J. Biol. Chem., 282, 12951-12962.
[Genovesi 2008] Genovesi, V.; Fornale, S.; Fry, S.C.; Ruel, K.; Ferrer, P.; Encina, A.; Sonbol, F.M.; Bosch, J.; Puigdomenech, P.; Rigau, J.; Caparros-Ruiz, D. ZmXTH1, a new xyloglucan endotransglucosylase/hydrolase in maize, affects cell wall structure and composition in Arabidopsis thaliana (2008), J. Exp. Bot., 59, 875-889.
[Miedes 2009] Miedes, E.; Lorences, E.P. Xyloglucan endotransglucosylase/hydrolases (XTHs) during tomato fruit growth and ripening (2009), J. Plant Physiol., 166, 489-498.
[Maris 2011] Maris, A.; Kaewthai, N.; Ekloef, J.M.; Miller, J.G.; Brumer, H.; Fry, S.C.; Verbelen, J.P.; Vissenberg, K. Differences in enzymic properties of five recombinant xyloglucan endotransglucosylase/hydrolase (XTH) proteins of Arabidopsis thaliana (2011), J. Exp. Bot., 62, 261-271.
[Vaaje-Kolstad 2010b] Vaaje-Kolstad, G.; Farkas, V.; Hrmova, M.; Fincher, G.B. Xyloglucan xyloglucosyl transferases from barley (Hordeum vulgare L.) bind oligomeric and polymeric xyloglucan molecules in their acceptor binding sites (2010), Biochim. Biophys. Acta, 1800, 674-684.
[Xu 2010] Xu, Q.; Ye, X.; Li, L.Y.; Cheng, Z.M.; Guo, H. Structural basis for the action of xyloglucan endotransglycosylases/hydrolases: insights from homology modeling (2010), Interdiscip. Sci., 2, 133-139.
[Miedes 2011] Miedes, E.; Zarra, I.; Hoson, T.; Herbers, K.; Sonnewald, U.; Lorences, E.P. Xyloglucan endotransglucosylase and cell wall extensibility (2011), J. Plant Physiol., 168, 196-203.
[Mohler 2013] Mohler, K.E.; Simmons, T.J.; Fry, S.C. Mixed-linkage glucan:xyloglucan endotransglucosylase (MXE) re-models hemicelluloses in Equisetum shoots but not in barley shoots or Equisetum callus (2013), New Phytol., 197, 111-122.
[Nishikubo 2011] Nishikubo, N.; Takahashi, J.; Roos, A.A.; Derba-Maceluch, M.; Piens, K.; Brumer, H.; Teeri, T.T.; Stalbrand, H.; Mellerowicz, E.J. Xyloglucan endo-transglycosylase-mediated xyloglucan rearrangements in developing wood of hybrid aspen (2011), Plant Physiol., 155, 399-413.
[Lee 2010] Lee, J.; Burns, T.H.; Light, G.; Sun, Y.; Fokar, M.; Kasukabe, Y.; Fujisawa, K.; Maekawa, Y.; Allen, R.D. Xyloglucan endotransglycosylase/hydrolase genes in cotton and their role in fiber elongation (2010), Planta, 232, 1191-1205.
[Miedes 2013] Miedes, E.; Suslov, D.; Vandenbussche, F.; Kenobi, K.; Ivakov, A.; Van Der Straeten, D.; Lorences, E.P.; Mellerowicz, E.J.; Verbelen, J.P.; Vissenberg, K. Xyloglucan endotransglucosylase/hydrolase (XTH) overexpression affects growth and cell wall mechanics in etiolated Arabidopsis hypocotyls (2013), J. Exp. Bot., 64, 2481-2497.
[Munoz-Bertomeu 2013] Munoz-Bertomeu, J.; Miedes, E.; Lorences, E.P. Expression of xyloglucan endotransglucosylase/hydrolase (XTH) genes and XET activity in ethylene treated apple and tomato fruits (2013), J. Plant Physiol., 170, 1194-1201.
[Shi 2015a] Shi, Y.Z.; Zhu, X.F.; Miller, J.G.; Gregson, T.; Zheng, S.J.; Fry, S.C. Distinct catalytic capacities of two aluminium-repressed Arabidopsis thaliana xyloglucan endotransglucosylase/hydrolases, XTH15 and XTH31, heterologously produced in Pichia (2015), Phytochemistry, 112, 160-169.
[Chormova 2015] Chormova, D.; Franková, L.; Defries, A.; Cutler, S.; Fry, S. Discovery of small molecule inhibitors of xyloglucan endotransglucosylase (XET) activity by high-throughput screening (2015), Phytochemistry, 117, 220-236.
[Dogra 2016] Dogra, V.; Sharma, R.; Yelam, S. Xyloglucan endo-transglycosylase/hydrolase (XET/H) gene is expressed during the seed germination in Podophyllum hexandrum: a high altitude Himalayan plant (2016), Planta, 244, 205-215.
[Han 2015a] Han, Y.; Zhu, Q.; Zhang, Z.; Meng, K.; Hou, Y.; Ban, Q.; Suo, J.; Rao, J. Analysis of xyloglucan endotransglycosylase/hydrolase (XTH) genes and diverse roles of isoenzymes during persimmon fruit development and postharvest softening (2015), PLoS ONE, 10, e0123668.
[Valenzuela 2014] Valenzuela, C.; Ramos, P.; Carrasco, C.; Moya-Leon, M.; Herrera, R. Cloning and characterization of a xyloglucan endo-transglycosylase/hydrolase gene expressed in response to inclination in radiata pine seedlings (2014), Tree Genet. Genomes, 10, 1305-1315.
[Han 2016a] Han, Y.; Ban, Q.; Hou, Y.; Meng, K.; Suo, J.; Rao, J. Isolation and characterization of two persimmon xyloglucan endotransglycosylase/hydrolase (XTH) genes that have divergent functions in cell wall modification and fruit postharvest softening (2016), Front. Plant Sci., 7, 624 .
[Zhang 2017] Zhang, Z.; Wang, N.; Jiang, S.; Xu, H.; Wang, Y.; Wang, C.; Li, M.; Liu, J.; Qu, C.; Liu, W.; Wu, S.; Chen, X.; Chen, X. Analysis of the xyloglucan endotransglucosylase/hydrolase gene family during apple fruit ripening and softening (2017), J. Agric. Food Chem., 65, 429-434 .
[Sharples 2017] Sharples, S.C.; Nguyen-Phan, T.C.; Fry, S.C. Xyloglucan endotransglucosylase/hydrolases (XTHs) are inactivated by binding to glass and cellulosic surfaces, and released in active form by a heat-stable polymer from cauliflower florets (2017), J. Plant Physiol., 218, 135-143 .
[Shi 2015b] Shi, Y.; Zhu, X.; Miller, J.; Gregson, T.; Zheng, S.; Fry, S. Distinct catalytic capacities of two aluminium-repressed Arabidopsis thaliana xyloglucan endotransglucosylase/hydrolases, XTH15 and XTH31, heterologously produced in Pichia (2015), Phytochemistry, 112, 160-169 .
[Olsen 2016] Olsen, S.; Popper, Z.; Krause, K. Two sides of the same coin xyloglucan endotransglucosylases/hydrolases in host infection by the parasitic plant Cuscuta (2016), Plant Signal. Behav., 11, e1145336 .
[Han 2015b] Han, Y.; Zhu, Q.; Zhang, Z.; Meng, K.; Hou, Y.; Ban, Q.; Suo, J.; Rao, J. Analysis of xyloglucan endotransglycosylase/hydrolase (XTH) genes and diverse roles of isoenzymes during persimmon fruit development and postharvest softening (2015), PLoS ONE, 10, e0123668 .
[Olsen 2017] Olsen, S.; Krause, K. Activity of xyloglucan endotransglucosylases/hydrolases suggests a role during host invasion by the parasitic plant Cuscuta reflexa (2017), PLoS ONE, 12, e0176754 .
[Han 2016b] Han, Y.; Ban, Q.; Li, H.; Hou, Y.; Jin, M.; Han, S.; Rao, J. DkXTH8, a novel xyloglucan endotransglucosylase/hydrolase in persimmon, alters cell wall structure and promotes leaf senescence and fruit postharvest softening (2016), Sci. Rep., 6, 39155 .
[Nguyen-Phan 2019] Nguyen-Phan, T.C.; Fry, S.C. Functional and chemical characterization of XAF a heat-stable plant polymer that activates xyloglucan endotransglucosylase/hydrolase (XTH) (2019), Ann. Bot., 124, 131-148 .
[Ruprecht 2018] Ruprecht, C.; Dallabernardina, P.; Smith, P.; Urbanowicz, B.; Pfrengle, F. Analyzing xyloglucan endotransglycosylases by incorporating synthetic oligosaccharides into plant cell walls (2018), ChemBioChem, 19, 793-798 .
[Li 2019] Li, Q.; Li, H.; Yin, C.; Wang, X.; Jiang, Q.; Zhang, R.; Ge, F.; Chen, Y.; Yang, L. Genome-wide identification and characterization of xyloglucan endotransglycosylase/hydrolase in ananas comosus during development (2019), Genes (Basel), 10, 537 .
[Jiang 2020] Jiang, Y.; Li, Y.; Lu, C.; Tang, Y.; Jiang, X.; Gai, Y. Isolation and characterization of Populus xyloglucan endotransglycosylase/hydrolase (XTH) involved in osmotic stress responses (2020), Int. J. Biol. Macromol., 155, 1277-1287 .
[Morales-Quintana 2020] Morales-Quintana, L.; Beltran, D.; Mendez-Yanez, A.; Valenzuela-Riffo, F.; Herrera, R.; Moya-Leon, M.A. Characterization of FcXTH2, a novel xyloglucan endotransglycosylase/hydrolase enzyme of chilean strawberry with hydrolase activity (2020), Int. J. Mol. Sci., 21, 3380 .
[Yan 2019] Yan, J.; Huang, Y.; He, H.; Han, T.; Di, P.; Sechet, J.; Fang, L.; Liang, Y.; Scheller, H.; Mortimer, J.; Ni, L.; Jiang, M.; Hou, X.; Zhang, A.; Zhang, J. Xyloglucan endotransglucosylase-hydrolase30 negatively affects salt tolerance in Arabidopsis (2019), J. Exp. Bot., 70, 5495-5506 .
[Fu 2019] Fu, M.M.; Liu, C.; Wu, F. Genome-wide identification, characterization and expression analysis of xyloglucan endotransglucosylase/hydrolase genes family in barley (Hordeum vulgare) (2019), Molecules, 24, 1935 .
[Witasari 2019] Witasari, L.D.; Huang, F.C.; Hoffmann, T.; Rozhon, W.; Fry, S.C.; Schwab, W. Higher expression of the strawberry xyloglucan endotransglucosylase/hydrolase genes FvXTH9 and FvXTH6 accelerates fruit ripening (2019), Plant J., 100, 1237-1253 .
[Stratilova 2019] Stratilova, B.; Firakova, Z.; Klaudiny, J.; Sestak, S.; Kozmon, S.; Strouhalova, D.; Garajova, S.; Ait-Mohand, F.; Horvathova, A.; Farkas, V.; Stratilova, E.; Hrmova, M. Engineering the acceptor substrate specificity in the xyloglucan endotransglycosylase TmXET6.3 from nasturtium seeds (Tropaeolum majus L.) (2019), Plant Mol. Biol., 100, 181-197 .
[Kuluev 2018] Kuluev, B.; Berezhneva, Z.; Knyazev, A.; Nikonorov, Y.; Chemeris, A. Role of PtrXTH1 and PnXTH1 genes encoding xyloglucan endo-transglycosylases in regulation of growth and adaptation of plants to stress factors (2018), Russ. J. Plant Physiol., 65, 38-48 .